Equation: coelenterazine h + 3'-phosphoadenylyl sulfate = luciferyl sulfate + adenosine 3',5'-bisphosphate + H(+)
Left side:
- coelenterazine h [Renilla luciferin]: CHEBI:16531; formula C26H21N3O2, charge 0; SMILES O=c1c(Cc2ccccc2)nc2c(Cc3ccccc3)[nH]c(-c3ccc(O)cc3)cn1-2
- 3'-phosphoadenylyl sulfate [3'-phosphonato-5'-adenylyl sulfate(4−)]: CHEBI:58339; formula C10H11N5O13P2S, charge -4; SMILES Nc1ncnc2c1ncn2[C@@H]1O[C@H](COP(=O)([O-])OS(=O)(=O)[O-])[C@@H](OP(=O)([O-])[O-])[C@H]1O
Right side:
- luciferyl sulfate [Renilla luciferyl sulfate(1−)]: CHEBI:58242; formula C26H20N3O5S, charge -1; SMILES O=S(=O)([O-])Oc1c(Cc2ccccc2)nc2c(Cc3ccccc3)nc(-c3ccc(O)cc3)cn12
- adenosine 3',5'-bisphosphate [adenosine 3',5'-bismonophosphate(4−)]: CHEBI:58343; formula C10H11N5O10P2, charge -4; SMILES Nc1ncnc2c1ncn2[C@@H]1O[C@H](COP(=O)([O-])[O-])[C@@H](OP(=O)([O-])[O-])[C@H]1O
- H(+) [hydron]: CHEBI:15378; formula H, charge 1; SMILES [H+]
Reaction SMILES (left to right): O=C1C(CC2=CC=CC=C2)=N/C2=C(\CC3=CC=CC=C3)N/C(C3=CC=C(O)C=C3)=C\N12.NC1=NC=NC2=C1N=CN2[C@@H]1O[C@H](COP(=O)([O-])OS(=O)(=O)[O-])[C@@H](OP(=O)([O-])[O-])[C@H]1O>>O=S(=O)([O-])OC1=C(CC2=CC=CC=C2)N=C2/C(CC3=CC=CC=C3)=N\C(C3=CC=C(O)C=C3)=C/N21.NC1=NC=NC2=C1N=CN2[C@@H]1O[C@H](COP(=O)([O-])[O-])[C@@H](OP(=O)([O-])[O-])[C@H]1O.[H+]
Status: approved, chemically balanced.

Literature: PMID:4392153

Enzyme classification: EC 2.8.2.10, Renilla-luciferin sulfotransferase
Gene Ontology function: GO:0050249 Renilla-luciferin sulfotransferase activity
Cross-references: MetaCyc RENILLA-LUCIFERIN-SULFOTRANSFERASE-RXN; KEGG R03138
Rhea entry RHEA:20481.
